Reaction: sucrose (MNXM1104180) + Lychnose (MNXM735101) = 2 raffinose (MNXM1108339)
Not balanced or not checked.
Compounds:
- sucrose (MNXM1104180; chebi:17992), C12H22O11, charge 0, SMILES OC[C@H]1O[C@@](CO)(O[C@H]2O[C@H](CO)[C@@H](O)[C@H](O)[C@H]2O)[C@@H](O)[C@@H]1O
- Lychnose (MNXM735101; seedM:cpd05160)
- raffinose (MNXM1108339; chebi:16634), C18H32O16, charge 0, SMILES OC[C@H]1O[C@H](OC[C@H]2O[C@H](O[C@]3(CO)O[C@H](CO)[C@@H](O)[C@@H]3O)[C@H](O)[C@@H](O)[C@@H]2O)[C@H](O)[C@@H](O)[C@H]1O

The same reaction in each source database:
- ModelSEED: 2 Melitose = Sucrose + Lychnose

Names: raffinose:raffinose 1F-alpha-D-galactosyltransferase

Source identifiers: ModelSEED rxn14145
MetaNetX MNXR146830
